# C1x-C1y:*-O1a:C1x+C2y-C1x+C1y; C2y-C1y:*-*:C1x+C6a+N2x-C1y+C6a+N1x; N2x-N1x:*-*:C1x+C2y-C1x+C1y
KEGG reaction class RC01139 (atom-type changes at the reaction centre, the different atoms and the matched atoms)

Substrate-product pairs
* 1-Pyrroline-2-carboxylate / trans-3-Hydroxy-L-proline
* 1-Pyrroline-2-carboxylate / cis-3-Hydroxy-L-proline

Reactions
* trans-3-Hydroxy-L-proline <=> 1-Pyrroline-2-carboxylate + H2O (R04374)
* cis-3-Hydroxy-L-proline <=> 1-Pyrroline-2-carboxylate + H2O (R11625)

Pathways
* Arginine and proline metabolism (rn00330)
* Metabolic pathways (rn01100)

Orthologs
* cis-L-3-hydroxyproline dehydratase [EC:4.2.1.171] (K09123)
* trans-L-3-hydroxyproline dehydratase [EC:4.2.1.77] (K18384)
* cis-L-3-hydroxyproline dehydratase [EC:4.2.1.171] (K21624)
* trans-L-3-hydroxyproline dehydratase [EC:4.2.1.77] (K22548)
